Relations of Homo sapiens DAD1 in Recon X, through Pathway Commons
These relations were computed from reaction records, so a cited paper may support only one of the underlying steps.

DAD1 catalyses a step that follows the step catalysed by ALG8 [PMID 8413235, 9367678].
DAD1 catalyses a step that precedes the step catalysed by DOLPP1 [PMID 12137737]; MOGS [PMID 8413235, 9367678].
DAD1 controls production of dolichyl diphosphate [PMID 8413235, 9367678].
DAD1 is in a complex with DDOST [PMID 12887896, 14681455, 27085638, 31831667]; RPN1 [PMID 12887896, 14681455, 27085638, 31831667]; RPN2 [PMID 12887896, 14681455, 27085638, 31831667].